A lipid-related gene of Homo sapiens (LIPID MAPS Proteome Database).

Summary: The protein encoded by this gene is a lysosomal enzyme that cleaves terminal sialic acid residues from substrates such as glycoproteins and glycolipids. In the lysosome, this enzyme is part of a heterotrimeric complex together with beta-galactosidase and cathepsin A (the latter is also referred to as 'protective protein'). Mutations in this gene can lead to sialidosis, a lysosomal storage disease that can be type 1 (cherry red spot-myoclonus syndrome or normosomatic type), which is late-onset, or type 2 (the dysmorphic type), which occurs at an earlier age with increased severity. [provided by RefSeq, Jul 2008]
KEGG pathways: Lysosome; Sphingolipid metabolism
Reactome pathways: Glycosphingolipid metabolism; Sialic acid metabolism
GO function: exo-alpha-sialidase activity (IEA)
GO component: cell junction (IDA); intracellular membrane-bounded organelle (IDA); lysosome (IEA)
Domains: Sialidase family; Sialidases

This is NEU1, sialidase 1 (lysosomal sialidase) (Homo sapiens).